urea-proton symporter
KEGG ortholog K20989
Symbol: DUR3

Functional classification
KEGG Orthology (KO) > Brite Hierarchies > Protein families: signaling and cellular processes > Transporters
Transporters > Other transporters > Electrochemical potential-driven transporters

Genes in model organisms
Saccharomyces cerevisiae (budding yeast): DUR3
Arabidopsis thaliana (thale cress): DUR3
Schizosaccharomyces pombe (fission yeast): SPOM_SPBC23G7.13C, SPOM_SPAC869.03C, SPOM_SPBPB8B6.02C
Oryza sativa japonica (Japanese rice): DUR3

Cross-references
COG: COG0591
GO: 0015204
TC: 2.A.21.6

References
Liu LH et al. AtDUR3 encodes a new type of high-affinity urea/H+ symporter in Arabidopsis. Plant Cell 15:790-800 (2003) doi:10.1105/tpc.007120
